Organism: Mus musculus

Receptors in cell-cell communication lists:
1. Pira2: listed by CellChatDB v2; [this ligand] signalling; cell-cell contact; PMID 19124746

Ligand: Cd1d2
Protein name: Antigen-presenting glycoprotein CD1d2